MNXR164980: reaction in the MetaNetX namespace

Reaction: a [histone H3]-L-lysine-27 + formaldehyde + CO2 + succinate = a [histone H3] N6-methyl-L-lysine-27 + 2-oxoglutarate + O2
Mass and charge balanced.
Compounds:
- a [histone H3]-L-lysine-27 (MNXM1089738; metacycM:Histone-H3-K27), C6H13N2O*2, charge 1, SMILES [*]N[C@@H](CCCC[NH3+])C([*])=O
- formaldehyde (MNXM1364673; chebi:16842), CH2O, charge 0, SMILES [H]C([H])=O
- CO2 (MNXM13; chebi:16526), CO2, charge 0, SMILES O=C=O
- succinate (MNXM25; chebi:30031), C4H4O4, charge -2, SMILES O=C([O-])CCC(=O)[O-]
- a [histone H3] N6-methyl-L-lysine-27 (MNXM1089739; metacycM:Histone-H3-K27m1), C7H15N2O*2, charge 1, SMILES [*]N[C@@H](CCCC[NH2+]C)C([*])=O
- 2-oxoglutarate (MNXM1368744; chebi:16810), C5H4O5, charge -2, SMILES O=C([O-])CCC(=O)C(=O)[O-]
- O2 (MNXM735438; chebi:15379), O2, charge 0, SMILES O=O

The same reaction in each source database:
- MetaCyc RXN-20636: a [histone H3] N6-methyl-L-lysine-27 + 2-oxoglutarate + dioxygen => a [histone H3]-L-lysine-27 + formaldehyde + succinate + CO2
